Reaction: Iridotrial <=> 7-Deoxyloganetin
KEGG reaction R05090

Equation
Iridotrial <=> 7-Deoxyloganetin

Compounds
Iridotrial (C06070, C10H14O3)
7-Deoxyloganetin (C20790, C11H16O4)

Pathways
Monoterpenoid biosynthesis (map00902)
Metabolic pathways (map01100)
Biosynthesis of secondary metabolites (map01110)

Comment
multi-step reaction
incomplete reaction
